A mathematical model (Homo sapiens)

Compartments: Cell (size 1) GO:0005623

Species
- APC: initial 96.602; UniProt P25054 APC
- APC_Axin: symbol APCAxin; initial 0.0015; UniProt P25054 APC; UniProt O15169 AXIN1
- APC_Axin_GSK3b: symbol APCAxinGSK3B; initial 0.0076; UniProt P49841 GSK3B; UniProt P25054 APC; UniProt O15169 AXIN1
- APC_bCatenin: symbol APCBCatenin; initial 3.4392; UniProt P25054 APC; UniProt P35222 CTNNB1
- Akt: initial 200; UniProt P31749 AKT1
- Axin: initial 0.0008; UniProt O15169 AXIN1
- bCatenin: symbol BCatenin; initial 42.722; UniProt P35222 CTNNB1
- bRaf: symbol BRaf; initial 200; UniProt P15056 BRAF
- C3G: initial 500; UniProt Q13905 RAPGEF1
- Dsha: initial 0; UniProt O14640 DVL1
- Dshi: initial 100; UniProt O14640 DVL1
- EGF: initial 600; UniProt P01133 EGF
- ERK: initial 260; UniProt P27361 MAPK3
- GSK3b: symbol GSK3B; initial 49.137; UniProt P49841 GSK3B
- MEK: initial 680; UniProt Q02750 MAP2K1
- P90Rsk: initial 60; UniProt Q15418 RPS6KA1
- PI3K: initial 100
- PIP2: initial 700; CHEBI:0018348
- PIP3: initial 0; CHEBI:0016618
- PKCD: initial 0; UniProt Q05655 PRKCD
- PP2A: initial 240; UniProt P67775 PPP2CA
- PTEN: initial 270; UniProt P60484 PTEN
- RKIP: initial 20.909; UniProt P30086 PEBP1
- Raf1: initial 100; UniProt P04049 RAF1
- RafPPtase: initial 60; UniProt P67775 PPP2CA
- Rap1: initial 200; UniProt P62834 RAP1A
- Rap1_Gap: symbol Rap1Gap; initial 12; UniProt P47736 RAP1GAP
- Ras: initial 100; UniProt P01112 HRAS
- Ras_Gap: symbol RasGap; initial 100; UniProt P20936 RASA1
- SOS: initial 100; UniProt Q07889 SOS1
- TCF: initial 6.1879; UniProt Q9UJU2 LEF1
- bCatenin_TCF: symbol TCFBCatenin; initial 8.8121; UniProt P35222 CTNNB1; UniProt Q9UJU2 LEF1
- X: initial 10.263
- boundEGFR: symbol bEGFR; initial 0; UniProt P01133 EGF; UniProt P00533 EGFR
- freeEGFR: symbol fEGFR; initial 300; UniProt P00533 EGFR
- pAPC_pAxin_GSK3b: symbol pAPCpAxinGSK3B; initial 0.0153; UniProt P49841 GSK3B; UniProt O15169 AXIN1; UniProt P25054 APC
- pAPC_pAxin_GSK3b_bCatenin: symbol pAPCpAxinGSK3BBCatenin; initial 0.002; UniProt P25054 APC; UniProt P49841 GSK3B; UniProt P35222 CTNNB1; UniProt O15169 AXIN1
- pAPC_pAxin_GSK3b_pbCatenin: symbol pAPCpAxinGSK3BpBCatenin; initial 0.002; UniProt P25054 APC; UniProt P49841 GSK3B; UniProt O15169 AXIN1; UniProt P35222 CTNNB1
- pAkt: initial 0; UniProt P31749 AKT1
- pbCatenin: symbol pBCatenin; initial 0.9881; UniProt P35222 CTNNB1
- pbRaf: symbol pBRaf; initial 0; UniProt P15056 BRAF
- pC3G: initial 0; UniProt P01024 C3
- pEGFR: initial 0.05; fixed; UniProt P00533 EGFR
- pERK: initial 0; UniProt P28482 MAPK1
- pGSK3b: symbol pGSK3B; initial 0.85544; UniProt P49841 GSK3B
- pMEK: initial 0; UniProt Q02750 MAP2K1
- pP90Rsk: initial 0; UniProt Q15418 RPS6KA1
- pPI3K: initial 0
- pRKIP: initial 0.8619; UniProt P30086 PEBP1
- pRaf1: initial 0; UniProt P04049 RAF1
- pRap1: initial 0; UniProt P62834 RAP1A
- pRas: initial 0; UniProt P62070 RRAS2
- pSOS: initial 0; UniProt Q07889 SOS1
- null: initial 1

Reactions
1. EGFR dephosphorylation: pEGFR <=> freeEGFR
   rate = Cell * Function_for_EGFR_dephosphorylation(V1, Cell)
   GO:0038004
2. Raf1 dephosphorylation (RafPPtase modifier): RafPPtase + pRaf1 <=> RafPPtase + Raf1
   rate = Cell * Function_for_Raf1_dephosphorylation__RafPPtase_modifier(Kcat10a, Km10a, RafPPtase, Cell, pRaf1)
   GO:0000185
3. Raf1 dephosphorylation (pAkt modifier): pAkt + pRaf1 <=> pAkt + Raf1
   rate = Cell * Function_for_Raf1_dephosphorylation__pAkt_modifier(Kcat10b, Km10b, Cell, pAkt, pRaf1)
   GO:0051390
4. MEK phosphorylation (pbRaf modifier): pbRaf + MEK <=> pbRaf + pMEK
   rate = Cell * Function_for_MEK_phosphorylation__pbRaf_modifier(Kcat11a, Km11a, MEK, Cell, pBRaf)
   EC 2.7.11.1, GI:0004709, GO:0000186
5. MEK phosphorylation (pRaf1, pRKIP and RKIP modifiers): pRKIP + pRaf1 + MEK <=> pRKIP + pRaf1 + pMEK
   modifier: RKIP (lowers the rate)
   rate = Cell * Function_for_MEK_phosphorylation__pRaf1__pRKIP_and_RKIP_modifiers(MEK, RKIP, Cell, k11b1, k11b2, pRKIP, pRaf1)
   GO:0000186, EC 2.7.11.1, GO:0004709
6. MEK dephosphorylation (PP2A modifer): pMEK + PP2A <=> MEK + PP2A
   rate = Cell * Function_for_MEK_dephosphorylation__PP2A_modifer(Kcat12, Km12, PP2A, Cell, pMEK)
   GO:0051389
7. ERK phosphorylation (pMEK modifier): pMEK + ERK <=> pMEK + pERK
   rate = Cell * Function_for_ERK_phosphorylation__pMEK_modifier(ERK, Kcat13, Km13, Cell, pMEK)
   GO:0004708, EC 2.7.12.2, GO:0000187
8. ERK dephosphorylation (PP2A modifer): pERK + PP2A <=> ERK + PP2A
   rate = Cell * Function_for_ERK_dephosphorylation__PP2A_modifer(Kcat14, Km14, PP2A, Cell, pERK)
   GO:0000188
9. RKIP phosphorylation (pERK modifier): pERK + RKIP <=> pERK + pRKIP
   rate = Cell * Function_for_RKIP_phosphorylation__pERK_modifier(RKIP, Cell, k15a, pERK, pRKIP)
   GO:0016310
10. RKIP dephosphorylation: pRKIP <=> RKIP
   rate = Cell * Function_for_RKIP_dephosphorylation(V15b, Cell, pRKIP)
   GO:0016311
11. RKIP degradation: RKIP <=> null
   rate = Cell * Function_for_RKIP_degradation(RKIP, Cell, k15c)
   GO:0030163
12. bRaf phosphorylation (pRas modifier): pRas + bRaf <=> pRas + pbRaf
   rate = Cell * Function_for_bRaf_phosphorylation__pRas_modifier(BRaf, Kcat16a, Km16a, Cell, pRas)
   GO:0016310
13. bRaf phosphorylation (pRap1 modifier): pRap1 + bRaf <=> pRap1 + pbRaf
   rate = Cell * Function_for_bRaf_phosphorylation__pRap1_modifier(BRaf, Kcat16b, Km16b, Cell, pRap1)
   GO:0016310
14. P90Rsk dephosphorylation: pP90Rsk <=> P90Rsk
   rate = Cell * Function_for_P90Rsk_dephosphorylation(Cell, k18a, pP90Rsk)
   GO:0016311
15. P90Rsk phosphorylation (pERK modifier): pERK + P90Rsk <=> pERK + pP90Rsk
   rate = Cell * Function_for_P90Rsk_phosphorylation__pERK_modifier(Kcat18b, Km18b, P90Rsk, Cell, pERK)
   GO:0016311
16. PI3K phosphorylation (boundEGFR modifier): boundEGFR + PI3K <=> boundEGFR + pPI3K
   rate = Cell * Function_for_PI3K_phosphorylation__boundEGFR_modifier(Kcat19a, Km19a, PI3K, bEGFR, Cell)
   GO:0016310
17. PI3K phosphorylation (pRas modifier): PI3K <=> pPI3K
   modifier: pRas (raises the rate)
   rate = Cell * Function_for_PI3K_phosphorylation__pRas_modifier(Kcat19b, Km19b, PI3K, Cell, pRas)
   GO:0016310
18. PI3K dephosphorylation: pPI3K <=> PI3K
   rate = Cell * Function_for_PI3K_dephosphorylation(Cell, k19c, pPI3K)
   GO:0016311
19. EGFR binding: freeEGFR + EGF <=> boundEGFR
   rate = Cell * Function_for_EGFR_binding(EGF, bEGFR, Cell, fEGFR, k21, k22)
   GO:0070851
20. PIP2 phosphorylated to PIP3: pPI3K + PIP2 <=> pPI3K + PIP3
   rate = Cell * Function_for_PIP2_phosphorylated_to_PIP3(Kcat20, Km20, PIP2, Cell, pPI3K)
   GO:0016310
21. PIP3 dephosphorylated to PIP2: PTEN + PIP3 <=> PTEN + PIP2
   rate = Cell * Function_for_PIP3_dephosphorylated_to_PIP2(Kcat21, Km21, PIP3, PTEN, Cell)
   GO:0016311
22. Akt phosphorylation (PIP3 modifier): PIP3 + Akt <=> PIP3 + pAkt
   rate = Cell * Function_for_Akt_phosphorylation__PIP3_modifier(Akt, Kcat22a, Km22a, PIP3, Cell)
   GO:0016310
23. Akt dephosphorylation : pAkt <=> Akt
   rate = Cell * Function_for_Akt_dephosphorylation(Kcat22b, Km22b, Cell, pAkt)
   GO:0016311
24. C3G phosphorylation (boundEGFR modifier): boundEGFR + C3G <=> boundEGFR + pC3G
   rate = Cell * Function_for_C3G_phosphorylation__boundEGFR_modifier(C3G, Kcat23a, Km23a, bEGFR, Cell)
   GO:0016310
25. C3G dephosphorylation: pC3G <=> C3G
   rate = Cell * Function_for_C3G_dephosphorylation(Cell, k23b, pC3G)
   GO:0016311
26. Rap1 phosphorylation (pC3G modifier): pC3G + Rap1 <=> pC3G + pRap1
   rate = Cell * Function_for_Rap1_phosphorylation__pC3G_modifier(Kcat24, Km24, Rap1, Cell, pC3G)
   GO:0016310
27. Rap1 dephosphorylation (Rap1_GAP modifer): Rap1_Gap + pRap1 <=> Rap1_Gap + Rap1
   rate = Cell * Function_for_Rap1_dephosphorylation__Rap1_GAP_modifer(Kcat25, Km25, Rap1Gap, Cell, pRap1)
   GO:0016311
28. PKCD synthesis: GSK3b <=> GSK3b + PKCD
   rate = Cell * Function_for_PKCD_synthesis(GSK3B, V26a, Cell, k26a)
   GO:0009058
29. PKCD degradation: PKCD <=> null
   rate = Cell * Function_for_PKCD_degradation(PKCD, Cell, k26b)
   GO:0030163
30. GSK3b phosphorylation (pERK modifier): pERK + GSK3b <=> pERK + pGSK3b
   rate = Cell * Function_for_GSK3b_phosphorylation__pERK_modifier(GSK3B, Kcat27a, Cell, pERK)
   GO:0016310
31. GSK3b phosphorylation (pAkt modifier): pAkt + GSK3b <=> pAkt + pGSK3b
   rate = Cell * Function_for_GSK3b_phosphorylation__pAkt_modifier(GSK3B, Kcat27b, Cell, pAkt)
   GO:0016310
32. GSK3b synthesis: RKIP <=> RKIP + GSK3b
   rate = Cell * Function_for_GSK3b_synthesis(RKIP, Cell, k27c)
   GO:0009058
33. GSK3b dephosphorylation: pGSK3b <=> GSK3b
   rate = Cell * Function_for_GSK3b_dephosphorylation(Kcat27d, Cell, pGSK3B)
   GO:0016311
34. Dsh activation: Dshi <=> Dsha
   rate = Cell * Function_for_Dsh_activation(Dshi, W, Cell, k28)
   GO:0072376
35. Dsh deactivation: Dsha <=> Dshi
   rate = Cell * Function_for_Dsh_deactivation(Dsha, Cell, k29)
   GO:2000257
36. freeEGFR degradation: freeEGFR <=> null
   rate = Cell * Function_for_freeEGFR_degradation(Cell, fEGFR, k3)
   GO:0030163
37. APC_Axin_GSK3b complex disassembly (Dsha modifier): Dsha + APC_Axin_GSK3b <=> GSK3b + APC_Axin + Dsha
   rate = Cell * Function_for_APC_Axin_GSK3b_complex_disassembly__Dsha_modifier(APCAxinGSK3B, Dsha, Cell, k30)
   GO:0043624
38. APC_Axin_GSK3b complex formation: APC_Axin + GSK3b <=> APC_Axin_GSK3b
   rate = Cell * Function_for_APC_Axin_GSK3b_complex_formation(APCAxin, APCAxinGSK3B, GSK3B, Cell, k311, k312)
   GO:0005515
39. APC and Axin phosphorylation (in compound): APC_Axin_GSK3b <=> pAPC_pAxin_GSK3b
   rate = Cell * Function_for_APC_and_Axin_phosphorylation__in_compound(APCAxinGSK3B, Cell, k32a)
   GO:0016310
40. APC and Axin dephosphorylation (in compound): pAPC_pAxin_GSK3b <=> APC_Axin_GSK3b
   rate = Cell * Function_for_APC_and_Axin_dephosphorylation__in_compound(Cell, k32b, pAPCpAxinGSK3B)
   GO:0016311
41. APC_Axin complex formation: APC + Axin <=> APC_Axin
   rate = Cell * APC_Axin_complex_formation(APC, APCAxin, Axin, Cell, k33a1, k33a2)
   GO:0005515
42. Axin degradation: Axin <=> null
   rate = Cell * Function_for_Axin_degradation(Axin, Cell, k33b)
   GO:0030163
43. Axin synthesis: bCatenin + bCatenin_TCF <=> bCatenin + bCatenin_TCF + Axin
   rate = Cell * Function_for_Axin_synthesis(BCatenin, TCFBCatenin, Cell, k33c1, k33c2)
   GO:0045727
44. pAPC_pAxin_GSK3b_bCatenin complex formation: bCatenin + pAPC_pAxin_GSK3b <=> pAPC_pAxin_GSK3b_bCatenin
   rate = Cell * Function_for_pAPC_pAxin_GSK3b_bCatenin_complex_formation(BCatenin, Cell, k341, k342, pAPCpAxinGSK3B, pAPCpAxinGSK3BBCatenin)
   GO:0005515
45. bCatenin phosphorylation (in compond): pAPC_pAxin_GSK3b_bCatenin <=> pAPC_pAxin_GSK3b_pbCatenin
   rate = Cell * Function_for_bCatenin_phosphorylation__in_compound(Cell, k35, pAPCpAxinGSK3BBCatenin)
   GO:0016310
46. pAPC_pAxin_GSK3b_pbCatenin complex disassembly: pAPC_pAxin_GSK3b_pbCatenin <=> pbCatenin + pAPC_pAxin_GSK3b
   rate = Cell * Function_for_pAPC_pAxin_GSK3b_pbCatenin_complex_disassembly(Cell, k36, pAPCpAxinGSK3BpBCatenin)
   GO:0043624
47. APC_bCatenin complex formation: bCatenin + APC <=> APC_bCatenin
   rate = Cell * Function_for_APC_bCatenin_complex_formation(APC, APCBCatenin, BCatenin, Cell, k37a1, k37a2)
   GO:0043624
48. bCatenin synthesis: null <=> bCatenin
   rate = Cell * Function_for_bCatenin_synthesis(V37b, Cell)
   GO:0045727
49. bCatenin degradation: bCatenin <=> null
   rate = Cell * Function_for_bCatenin_degradation(BCatenin, Cell, k37c)
   GO:0030163
50. bCatenin_TCF complex binding: TCF + bCatenin <=> bCatenin_TCF
   rate = Cell * Function_for_bCatenin_TCF_complex_binding(BCatenin, TCF, TCFBCatenin, Cell, k381, k382)
   GO:0005515
51. X synthesis: bCatenin_TCF <=> X + bCatenin_TCF
   rate = Cell * Function_for_X_synthesis(Km39, TCFBCatenin, Cell, k39)
   GO:0009058
52. boundEGFR degradation: boundEGFR <=> null
   rate = Cell * Function_for_boundEGFR_degradation(bEGFR, Cell, k4)
   GO:0030163
53. X degradation: X <=> null
   rate = Cell * Function_for_X_degradation(X, Cell, k40)
   GO:0030163
54. pbCatenin degradation: pbCatenin <=> null
   rate = Cell * Function_for_pbCatenin_degradation(Cell, k41, pBCatenin)
   GO:0030163
55. SOS phosphorylation (PKCD. pERK and boundEGFR modifiers) : PKCD + pERK + boundEGFR + SOS <=> PKCD + pERK + boundEGFR + pSOS
   rate = Cell * Function_for_SOS_phosphorylation__PKCD__pERK_and_boundEGFR_modifiers_(PKCD, bEGFR, Cell, k51, k52, k53, k54, pERK)
   GO:0016310
56. SOS dephosphorylation: pSOS <=> SOS
   rate = Cell * Function_for_SOS_dephosphorylation(Cell, k6a, pSOS)
   GO:0016311
57. SOS dephosphorylation (pP90Rsk modifier): pP90Rsk + pSOS <=> pP90Rsk + SOS
   rate = Cell * Function_for_SOS_dephosphorylation__pP90Rsk_modifier(Kcat6b, Km6b, Cell, pP90Rsk, pSOS)
   GO:0016311
58. Ras phosphorylation (pSOS modifier): pSOS + Ras <=> pSOS + pRas
   rate = Cell * Function_for_Ras_phosphorylation__pSOS_modifier(Kcat7, Km7, Ras, Cell, pSOS)
   GO:0016310
59. Ras synthesis: null <=> Ras
   rate = Cell * Function_for_Ras_synthesis(V8a, Cell)
   GO:0045727
60. Ras dephosphorylation (Ras_Gap modifier): Ras_Gap + pRas <=> Ras_Gap + Ras
   rate = Cell * Function_for_Ras_dephosphorylation__Ras_Gap_modifier(Kcat8b, Km8b, RasGap, Cell, pRas)
   GO:0016311
61. Raf1 phosphorylation (pRas modifier): pRas + Raf1 <=> pRas + pRaf1
   rate = Cell * Function_for_Raf1_phosphorylation__pRas_modifier(Kcat9a, Km9a, Raf1, Cell, pRas)
   GO:0016310
62. Raf1 phosphorylation (X modifier): X + Raf1 <=> X + pRaf1
   rate = Cell * Function_for_Raf1_phosphorylation__X_modifier(Km9b, Raf1, W, X, Cell, k9b)
   GO:0016310
63. bRaf dephosphorylation (RafPPtase modifier): RafPPtase + pbRaf <=> RafPPtase + bRaf
   rate = Cell * function_for_bRaf_dephosphorylation(Kcat17a, RafPPtase, pBRaf, Km17a, Cell)
64. bRaf dephosphorylation (pAkt modifier): pAkt + pbRaf <=> pAkt + bRaf
   rate = Cell * function_for_bRaf_dephosphorylation(Kcat17b, pBRaf, pAkt, Km17b, Cell)

Functions
- Function_for_EGFR_dephosphorylation(V1, Cell) = V1 / Cell
- Function_for_Raf1_dephosphorylation__RafPPtase_modifier(Kcat10a, Km10a, RafPPtase, Cell, pRaf1) = Kcat10a * RafPPtase * pRaf1 / (pRaf1 + Km10a) / Cell
- Function_for_Raf1_dephosphorylation__pAkt_modifier(Kcat10b, Km10b, Cell, pAkt, pRaf1) = Kcat10b * pAkt * pRaf1 / (pRaf1 + Km10b) / Cell
- Function_for_MEK_phosphorylation__pbRaf_modifier(Kcat11a, Km11a, MEK, Cell, pBRaf) = Kcat11a * pBRaf * MEK / (MEK + Km11a) / Cell
- Function_for_MEK_phosphorylation__pRaf1__pRKIP_and_RKIP_modifiers(MEK, RKIP, Cell, k11b1, k11b2, pRKIP, pRaf1) = k11b1 * pRaf1 * MEK / (1 + ((RKIP - pRKIP) / k11b2)^2) / Cell
- Function_for_MEK_dephosphorylation__PP2A_modifer(Kcat12, Km12, PP2A, Cell, pMEK) = Kcat12 * PP2A * pMEK / (pMEK + Km12) / Cell
- Function_for_ERK_phosphorylation__pMEK_modifier(ERK, Kcat13, Km13, Cell, pMEK) = Kcat13 * pMEK * ERK / (ERK + Km13) / Cell
- Function_for_ERK_dephosphorylation__PP2A_modifer(Kcat14, Km14, PP2A, Cell, pERK) = Kcat14 * PP2A * pERK / (pERK + Km14) / Cell
- Function_for_RKIP_phosphorylation__pERK_modifier(RKIP, Cell, k15a, pERK, pRKIP) = k15a * pERK * (RKIP - pRKIP) / Cell
- Function_for_RKIP_dephosphorylation(V15b, Cell, pRKIP) = V15b * pRKIP / Cell
- Function_for_RKIP_degradation(RKIP, Cell, k15c) = k15c * RKIP / Cell
- Function_for_bRaf_phosphorylation__pRas_modifier(BRaf, Kcat16a, Km16a, Cell, pRas) = Kcat16a * pRas * BRaf / (BRaf + Km16a) / Cell
- Function_for_bRaf_phosphorylation__pRap1_modifier(BRaf, Kcat16b, Km16b, Cell, pRap1) = Kcat16b * pRap1 * BRaf / (BRaf + Km16b) / Cell
- Function_for_P90Rsk_dephosphorylation(Cell, k18a, pP90Rsk) = k18a * pP90Rsk / Cell
- Function_for_P90Rsk_phosphorylation__pERK_modifier(Kcat18b, Km18b, P90Rsk, Cell, pERK) = Kcat18b * pERK * P90Rsk / (P90Rsk + Km18b) / Cell
- Function_for_PI3K_phosphorylation__boundEGFR_modifier(Kcat19a, Km19a, PI3K, bEGFR, Cell) = Kcat19a * bEGFR * PI3K / (PI3K + Km19a) / Cell
- Function_for_PI3K_phosphorylation__pRas_modifier(Kcat19b, Km19b, PI3K, Cell, pRas) = Kcat19b * pRas * PI3K / (PI3K + Km19b) / Cell
- Function_for_PI3K_dephosphorylation(Cell, k19c, pPI3K) = k19c * pPI3K / Cell
- Function_for_EGFR_binding(EGF, bEGFR, Cell, fEGFR, k21, k22) = (k21 * EGF * fEGFR - k22 * bEGFR) / Cell
- Function_for_PIP2_phosphorylated_to_PIP3(Kcat20, Km20, PIP2, Cell, pPI3K) = Kcat20 * pPI3K * PIP2 / (PIP2 + Km20) / Cell
- Function_for_PIP3_dephosphorylated_to_PIP2(Kcat21, Km21, PIP3, PTEN, Cell) = Kcat21 * PTEN * PIP3 / (PIP3 + Km21) / Cell
- Function_for_Akt_phosphorylation__PIP3_modifier(Akt, Kcat22a, Km22a, PIP3, Cell) = Kcat22a * PIP3 * Akt / (Akt + Km22a) / Cell
- Function_for_Akt_dephosphorylation(Kcat22b, Km22b, Cell, pAkt) = Kcat22b * pAkt / (Km22b + pAkt) / Cell
- Function_for_C3G_phosphorylation__boundEGFR_modifier(C3G, Kcat23a, Km23a, bEGFR, Cell) = Kcat23a * bEGFR * C3G / (C3G + Km23a) / Cell
- Function_for_C3G_dephosphorylation(Cell, k23b, pC3G) = k23b * pC3G / Cell
- Function_for_Rap1_phosphorylation__pC3G_modifier(Kcat24, Km24, Rap1, Cell, pC3G) = Kcat24 * pC3G * Rap1 / (Rap1 + Km24) / Cell
- Function_for_Rap1_dephosphorylation__Rap1_GAP_modifer(Kcat25, Km25, Rap1Gap, Cell, pRap1) = Kcat25 * Rap1Gap * pRap1 / (pRap1 + Km25) / Cell
- Function_for_PKCD_synthesis(GSK3B, V26a, Cell, k26a) = V26a / (1 + (GSK3B / k26a)^2.5) / Cell
- Function_for_PKCD_degradation(PKCD, Cell, k26b) = k26b * PKCD / Cell
- Function_for_GSK3b_phosphorylation__pERK_modifier(GSK3B, Kcat27a, Cell, pERK) = Kcat27a * GSK3B * pERK / Cell
- Function_for_GSK3b_phosphorylation__pAkt_modifier(GSK3B, Kcat27b, Cell, pAkt) = Kcat27b * GSK3B * pAkt / Cell
- Function_for_GSK3b_synthesis(RKIP, Cell, k27c) = k27c * RKIP / Cell
- Function_for_GSK3b_dephosphorylation(Kcat27d, Cell, pGSK3B) = Kcat27d * pGSK3B / Cell
- Function_for_Dsh_activation(Dshi, W, Cell, k28) = k28 * Dshi * W / Cell
- Function_for_Dsh_deactivation(Dsha, Cell, k29) = k29 * Dsha / Cell
- Function_for_freeEGFR_degradation(Cell, fEGFR, k3) = k3 * fEGFR / Cell
- Function_for_APC_Axin_GSK3b_complex_disassembly__Dsha_modifier(APCAxinGSK3B, Dsha, Cell, k30) = k30 * Dsha * APCAxinGSK3B / Cell
- Function_for_APC_Axin_GSK3b_complex_formation(APCAxin, APCAxinGSK3B, GSK3B, Cell, k311, k312) = (k311 * GSK3B * APCAxin - k312 * APCAxinGSK3B) / Cell
- Function_for_APC_and_Axin_phosphorylation__in_compound(APCAxinGSK3B, Cell, k32a) = k32a * APCAxinGSK3B / Cell
- Function_for_APC_and_Axin_dephosphorylation__in_compound(Cell, k32b, pAPCpAxinGSK3B) = k32b * pAPCpAxinGSK3B / Cell
- APC_Axin_complex_formation(APC, APCAxin, Axin, Cell, k33a1, k33a2) = (k33a1 * Axin * APC - k33a2 * APCAxin) / Cell
- Function_for_Axin_degradation(Axin, Cell, k33b) = k33b * Axin / Cell
- Function_for_Axin_synthesis(BCatenin, TCFBCatenin, Cell, k33c1, k33c2) = (k33c1 + k33c2 * (TCFBCatenin + BCatenin)) / Cell
- Function_for_pAPC_pAxin_GSK3b_bCatenin_complex_formation(BCatenin, Cell, k341, k342, pAPCpAxinGSK3B, pAPCpAxinGSK3BBCatenin) = (k341 * pAPCpAxinGSK3B * BCatenin - k342 * pAPCpAxinGSK3BBCatenin) / Cell
- Function_for_bCatenin_phosphorylation__in_compound(Cell, k35, pAPCpAxinGSK3BBCatenin) = k35 * pAPCpAxinGSK3BBCatenin / Cell
- Function_for_pAPC_pAxin_GSK3b_pbCatenin_complex_disassembly(Cell, k36, pAPCpAxinGSK3BpBCatenin) = k36 * pAPCpAxinGSK3BpBCatenin / Cell
- Function_for_APC_bCatenin_complex_formation(APC, APCBCatenin, BCatenin, Cell, k37a1, k37a2) = (k37a1 * APC * BCatenin - k37a2 * APCBCatenin) / Cell
- Function_for_bCatenin_synthesis(V37b, Cell) = V37b / Cell
- Function_for_bCatenin_degradation(BCatenin, Cell, k37c) = k37c * BCatenin / Cell
- Function_for_bCatenin_TCF_complex_binding(BCatenin, TCF, TCFBCatenin, Cell, k381, k382) = (k381 * BCatenin * TCF - k382 * TCFBCatenin) / Cell
- Function_for_X_synthesis(Km39, TCFBCatenin, Cell, k39) = k39 * TCFBCatenin^2 / (Km39^2 + TCFBCatenin^2) / Cell
- Function_for_boundEGFR_degradation(bEGFR, Cell, k4) = k4 * bEGFR / Cell
- Function_for_X_degradation(X, Cell, k40) = k40 * X / Cell
- Function_for_pbCatenin_degradation(Cell, k41, pBCatenin) = k41 * pBCatenin / Cell
- Function_for_SOS_phosphorylation__PKCD__pERK_and_boundEGFR_modifiers_(PKCD, bEGFR, Cell, k51, k52, k53, k54, pERK) = (k51 * bEGFR + k52 + k53 * PKCD) / (1 + pERK / k54) / Cell
- Function_for_SOS_dephosphorylation(Cell, k6a, pSOS) = k6a * pSOS / Cell
- Function_for_SOS_dephosphorylation__pP90Rsk_modifier(Kcat6b, Km6b, Cell, pP90Rsk, pSOS) = Kcat6b * pP90Rsk * pSOS / (pSOS + Km6b) / Cell
- Function_for_Ras_phosphorylation__pSOS_modifier(Kcat7, Km7, Ras, Cell, pSOS) = Kcat7 * pSOS * Ras / (Ras + Km7) / Cell
- Function_for_Ras_synthesis(V8a, Cell) = V8a / Cell
- Function_for_Ras_dephosphorylation__Ras_Gap_modifier(Kcat8b, Km8b, RasGap, Cell, pRas) = Kcat8b * RasGap * pRas / (pRas + Km8b) / Cell
- Function_for_Raf1_phosphorylation__pRas_modifier(Kcat9a, Km9a, Raf1, Cell, pRas) = Kcat9a * pRas * Raf1 / (Raf1 + Km9a) / Cell
- Function_for_Raf1_phosphorylation__X_modifier(Km9b, Raf1, W, X, Cell, k9b) = k9b * W * X * Raf1 / (Km9b + Raf1) / Cell
- function_for_bRaf_dephosphorylation(Kcat17a, pbRaf, RafPPase, Km17a, volume) = Kcat17a * pbRaf * RafPPase / (Km17a + pbRaf) / volume

Parameters
Kcat10a = 0.12633; Kcat10b = 15.1212; Kcat11a = 185.76; Kcat12 = 2.8324; Kcat13 = 9.8537; Kcat14 = 8.8912; Kcat16a = 0.8841; Kcat16b = 0.8841; Kcat17a = 0.12633; Kcat17b = 15.1212; Kcat18b = 0.02137; Kcat19a = 10.6737
Kcat19b = 0.07711; Kcat20 = 4; Kcat21 = 5.5; Kcat22a = 0.33; Kcat22b = 48.667; Kcat23a = 694.73; Kcat24 = 32.344; Kcat25 = 1509.4; Kcat27a = 0.002; Kcat27b = 0.04596; Kcat27d = 0.01541; Kcat6b = 1611.97
Kcat7 = 32.644; Kcat8b = 1509.36; Kcat9a = 0.884096; Km10a = 1061.7; Km10b = 119355; Km11a = 4.7684e+06; Km12 = 518750; Km13 = 1.0073e+06; Km14 = 3.4965e+06; Km16a = 62645; Km16b = 62464.6; Km17a = 1061.71
Km17b = 119355; Km18b = 763523; Km19a = 184912; Km19b = 272056; Km20 = 4; Km21 = 0.08; Km22a = 100; Km22b = 100; Km23a = 6.0861e+06; Km24 = 35954.3; Km25 = 1.4324e+06; Km39 = 15
Km6b = 896896; Km7 = 35954.3; Km8b = 1.43241e+06; Km9a = 62464.6; Km9b = 15; V1 = 100; V15b = 4; V26a = 0.00154; V37b = 0.00705; V8a = 0.0717; W = 0; k11b1 = 1.1167e-05
k11b2 = 120; k15a = 1.3; k15c = 0.00193; k18a = 0.005; k19c = 0.005; k21 = 2.18503e-05; k22 = 0.121008; k23b = 2.5; k26a = 20; k26b = 0.000385; k27c = 0.00015; k28 = 0.003
k29 = 0.003; k3 = 0.00125; k30 = 0.000833; k311 = 0.001515; k312 = 0.01515; k32a = 0.00445; k32b = 0.002217; k33a1 = 0.01667; k33a2 = 0.8333; k33b = 0.002783; k33c1 = 1.37e-06; k33c2 = 1.667e-08
k341 = 0.01667; k342 = 2; k35 = 3.433; k36 = 3.433; k37a1 = 0.01667; k37a2 = 20; k37c = 4.283e-06; k381 = 0.01667; k382 = 0.5; k39 = 0.01; k4 = 0.2; k40 = 0.00025
k41 = 0.00695; k51 = 0.003465; k52 = 3.85e-05; k53 = 0.00028833; k54 = 1.5; k6a = 2.5; k9b = 0.025

This is Padala2017- ERK, PI3K/Akt and Wnt signalling network (normal) (BioModels BIOMD0000000648).

Organism: Homo sapiens
Publication: PMID 28367561, PMID 21391741
Annotated as: GO:0043408, GO:0060828, GO:0051896, KEGG map04010, KEGG map04151, KEGG map04310, GO:0000165

Padala2017- ERK, PI3K/Akt and Wnt signalling network (normal)
Crosstalk model of the ERK, Wnt and Akt signalling pathways under normal condition.
This model is described in the article:
Cancerous perturbations within the ERK, PI3K/Akt, and Wnt/?-catenin signaling network constitutively activate inter-pathway positive feedback loops.
Padala RR, Karnawat R, Viswanathan SB, Thakkar AV, Das AB.
Mol Biosyst 2017 May; 13(5): 830-840
Abstract:
Perturbations in molecular signaling pathways are a result of genetic or epigenetic alterations, which may lead to malignant transformation of cells. Despite cellular robustness, specific genetic or epigenetic changes of any gene can trigger a cascade of failures, which result in the malfunctioning of cell signaling pathways and lead to cancer phenotypes. The extent of cellular robustness has a link with the architecture of the network such as feedback and feedforward loops. Perturbation in components within feedback loops causes a transition from a regulated to a persistently activated state and results in uncontrolled cell growth. This work represents the mathematical and quantitative modeling of ERK, PI3K/Akt, and Wnt/?-catenin signaling crosstalk to show the dynamics of signaling responses during genetic and epigenetic changes in cancer. ERK, PI3K/Akt, and Wnt/?-catenin signaling crosstalk networks include both intra and inter-pathway feedback loops which function in a controlled fashion in a healthy cell. Our results show that cancerous perturbations of components such as EGFR, Ras, B-Raf, PTEN, and components of the destruction complex cause extreme fragility in the network and constitutively activate inter-pathway positive feedback loops. We observed that the aberrant signaling response due to the failure of specific network components is transmitted throughout the network via crosstalk, generating an additive effect on cancer growth and proliferation.